MNXR171404: reaction in the MetaNetX namespace

Reaction: NADH (MNXM10) + (2E)-octenoate (MNXM1364542) + 2 H(+) (MNXM1) = (2E)-octenal (MNXM1108145) + NAD(+) (MNXM8) + H2O (WATER)
Mass and charge balanced.
Compounds:
- NADH (MNXM10; chebi:57945), C21H27N7O14P2, charge -2, SMILES NC(=O)C1=CN([C@@H]2O[C@H](COP(=O)([O-])OP(=O)([O-])OC[C@H]3O[C@@H](N4C=NC5=C4N=CN=C5N)[C@H](O)[C@@H]3O)[C@@H](O)[C@H]2O)C=CC1
- (2E)-octenoate (MNXM1364542; chebi:143526), C8H13O2, charge -1, SMILES CCCCC/C=C/C(=O)[O-]
- H(+) (MNXM1; mnx:PROTON), H, charge 1, SMILES [H+]
- (2E)-octenal (MNXM1108145; chebi:61748), C8H14O, charge 0, SMILES CCCCC/C=C/C=O
- NAD(+) (MNXM8; chebi:57540), C21H26N7O14P2, charge -1, SMILES NC(=O)C1=CC=C[N+]([C@@H]2O[C@H](COP(=O)([O-])OP(=O)([O-])OC[C@H]3O[C@@H](N4C=NC5=C4N=CN=C5N)[C@H](O)[C@@H]3O)[C@@H](O)[C@H]2O)=C1
- H2O (WATER; mnx:WATER), H2O, charge 0, SMILES [H]O[H]

The same reaction in each source database:
- Rhea 59920: (2E)-octenal + NAD(+) + H2O = (2E)-octenoate + NADH + 2 H(+)
